Signaling events downstream of IL7R (depicted in purple) and the pre-BCR (depicted in black and red) involved in the regulation of RAG1/2 expression and Ig light chain recombination
The Complex Interplay between DNA Injury and Repair in Enzymatically Induced Mutagenesis and DNA Damage in B Lymphocytes. Mahnoush Bahjat, et al. Int J Mol Sci. 2017 Sep;18(9):1876. PMC5618525, F3

Signaling events downstream of IL7R (depicted in purple) and the pre-BCR (depicted in black and red) involved in the regulation of RAG1/2 expression and Ig light chain recombination. Coordinate signaling through the IL7 receptor (IL7R) and the pre B-cell receptor (pre-BCR) regulate the expression of the recombination activating gene 1/2 complex (RAG1/2) and immunoglobulin light chain (IgL) recombination in pre-B cells. The IL7R and the pre-BCR have opposing functions in pre-B cells. Engagement of the IL7R results in activation of signal transducer and activator of transcription 5 (STAT5) that promotes proliferation and survival by driving the expression of cyclin D3 (CCND3), and the anti-apoptotic genes BCL2 and MCL1. Simultaneously, IL7R signaling activates the phosphoinositide 3-kinase (PI3K) and AKT, which negatively regulates the forkhead box O1 (FOXO1) transcription factor that is required for RAG1/2 expression and the expression of the apoptotic BIM gene. In addition, IgL accessibility is inhibited by STAT5. Signaling through the pre-BCR activates the RAS and extracellular signal-regulated kinase (ERK) pathway, which induces TCF3 expression (E2A) and represses CCND3. E2A binds and increases the accessibility of the IgLκ locus. Arrows represent positive regulation (activation); T-bars represent negative regulation (inhibition).

Possible Homo sapiens genes, matched automatically to the figure's text: IL7R, JAK3, FOXO1, CCND3, MCL1, BCL2, RAG1, IGL
